delta7-Avenasterol (cpd14518) in ModelSEED biochemistry

formula C29H48O, charge 0, mass 412.0; SMILES C/C=C(/CC[C@@H](C)[C@H]1CC[C@H]2C3=CC[C@H]4C[C@@H](O)CC[C@]4(C)[C@H]3CC[C@]12C)C(C)C; InChIKey MCWVPSBQQXUCTB-OQTIOYDCSA-N

Synonyms: 7-Dehydroavenasterol

KEGG C15782

Formed in:
- 24-Ethylidene lophenol <=> delta7-Avenasterol (rxn07316, EC 1.14.13.72)
Consumed in:
- delta7-Avenasterol => 2 H+ + 5-Dehydroavenasterol (rxn07317, EC 1.14.21.6)